(Gal)3 (GlcNAc)4 (Man)3 (Neu5Ac)3
KEGG glycan G09940

Properties:
  Mass: 2677.4
  Composition: (Gal)3 (GlcNAc)4 (Man)3 (Neu5Ac)3

Cross-references:
  CCSD
  GlyTouCan: G22311MI
  JCGGDB: JCGG-STR015047
